Pathway figure: Carcinogenic Effects of Oil Dispersants: a KEGG Pathway-based RNA-seq Study of Human Airway Epithelial Cells.
Paper: Carcinogenic Effects of Oil Dispersants: a KEGG Pathway-based RNA-seq Study of Human Airway Epithelial Cells. Yao-Zhong Liu, et al. Gene. ;602:16-23. PMC5191957, F2
Possible Homo sapiens genes, matched automatically to the figure's text: BCL2L1, ITGA2B, ITGAV, PTK2, ITGA2, MYC, CHUK, FN1, LAMA3, RB1, AR, PIK3CB, PIK3CA, NFKBIA, E2F1, REL, RELA, IKBKB, TRAF4, COL4A2, AKT2, ITGA6, LAMC1, LAMB3, TRAF6, BIRC3

Caption: Gene co-expression change of small cell lung cancer pathway under oil+9527 treatmentNote:DAVID () annotation for the high weight genes resulted in the top annotation cluster (with an enrichment score of 7.27) that contains 8 KEGG cancer pathways, e.g., hsa05215:Prostate cancer (p = 5.60E-14), hsa05220:Chronic myeloid leukemia (p = 7.65E-12), hsa05212:Pancreatic cancer (p = 1.61E-10), hsa05223:Non-small cell lung cancer (p = 2.85E-07), etc. (note: p values are Bonferroni corrected p values), suggesting that the high weight genes are highly enriched for these cancer pathways.In contrast, DAVID () annotation for the low weight genes resulted in the top annotation cluster (with an enrichment score of 4.95) that does not contain cancer terms.The difference in annotation results may indicate that under treatment of oil+9527 this pathway’s regulatory genes (as manifested by those high weight genes) are more concentrated to a subset of genes highly enriched for cancer development.
